N-acetylneuraminate degradation in Corynebacterium diphtheriae (strain ATCC 700971 / NCTC 13129 / Biotype gravis)

Class: Amino-sugar metabolism

Sub-pathway: D-fructose 6-phosphate from N-acetylneuraminate
Step 5 of 5: Glucosamine-6-phosphate deaminase, gene nagB (DIP0521), UniProt Q6NJ91, EC 3.5.99.6
  alpha-D-glucosamine 6-phosphate + H2O = beta-D-fructose 6-phosphate + NH4(+) [RHEA:12172]
  Function: Catalyzes the reversible isomerization-deamination of glucosamine 6-phosphate (GlcN6P) to form fructose 6-phosphate (Fru6P) and ammonium ion.
  Evidence for the pathway: by sequence model
